3-phospho-D-erythronate hydro-lyase
KEGG reaction R04206

[Equation]
3-Phospho-D-erythronate <=> Phosphoenol-4-deoxy-3-tetrulosonate + H2O

[Compounds]
  H2O (C00001, H2O)
  3-Phospho-D-erythronate (C03356, C4H9O8P)
  Phosphoenol-4-deoxy-3-tetrulosonate (C04309, C4H7O7P)

[Substrate-product pairs]
  3-Phospho-D-erythronate / Phosphoenol-4-deoxy-3-tetrulosonate (RC01099)

[Enzymes]
  phosphopyruvate hydratase (EC 4.2.1.11)
